Type: complex
Organism: Homo sapiens

Curated causal relations that act on it:
- SAR1A (Small COPII coat GTPase SAR1A) up-regulates the quantity of [this complex] by binding.
  Evidence (PMID 30605680): Biogenesis of COPII vesicles is initiated by the activation of the small guanosine triphosphate (GTP)-binding protein secretion-associated Ras-related protein 1 (Sar1) at specialized subdomains of the ER, called ER exit sites (ERES) or transitional ER (tER). Membrane-bound Sar1 then recruits the inner COPII coat subcomplex, the Sec23/24 heterodimer.
- SEC13 (Protein SEC13 homolog) is a component of [this complex].
  Evidence (PMID 30605680; Homo sapiens): The Core Components of COPII Vesicles from HeLa Cells Membrane-bound Sar1 then recruits the inner COPII coat subcomplex, the Sec23/24 heterodimer. Subsequently, together with cargo proteins recruited by the Sec24 subunit, Sar1 and Sec23/24 assemble into so-called pre-budding complexes. Finally, outer coat subcomplexes, comprising heterotetrameric Sec13/31 complexes, are recruited onto pre-budding complexes to complete the two-layered COPII coat
- SEC16A (Protein transport protein Sec16A) is a component of [this complex].
  Evidence (PMID 30605680; Homo sapiens, HeLa cell): The Core Components of COPII Vesicles from HeLa Cells Membrane-bound Sar1 then recruits the inner COPII coat subcomplex, the Sec23/24 heterodimer. Subsequently, together with cargo proteins recruited by the Sec24 subunit, Sar1 and Sec23/24 assemble into so-called pre-budding complexes. Finally, outer coat subcomplexes, comprising heterotetrameric Sec13/31 complexes, are recruited onto pre-budding complexes to complete the two-layered COPII coat
- SEC23A (Protein transport protein Sec23A) is a component of [this complex].
  Evidence (PMID 30605680; Homo sapiens, HeLa cell): The Core Components of COPII Vesicles from HeLa Cells Membrane-bound Sar1 then recruits the inner COPII coat subcomplex, the Sec23/24 heterodimer. Subsequently, together with cargo proteins recruited by the Sec24 subunit, Sar1 and Sec23/24 assemble into so-called pre-budding complexes. Finally, outer coat subcomplexes, comprising heterotetrameric Sec13/31 complexes, are recruited onto pre-budding complexes to complete the two-layered COPII coat
- SEC23B (Protein transport protein Sec23B) is a component of [this complex].
  Evidence (PMID 30605680; Homo sapiens, HeLa cell): The Core Components of COPII Vesicles from HeLa Cells Membrane-bound Sar1 then recruits the inner COPII coat subcomplex, the Sec23/24 heterodimer. Subsequently, together with cargo proteins recruited by the Sec24 subunit, Sar1 and Sec23/24 assemble into so-called pre-budding complexes. Finally, outer coat subcomplexes, comprising heterotetrameric Sec13/31 complexes, are recruited onto pre-budding complexes to complete the two-layered COPII coat
- SEC24A (Protein transport protein Sec24A) is a component of [this complex].
  Evidence (PMID 30605680; Homo sapiens, HeLa cell): The Core Components of COPII Vesicles from HeLa Cells Membrane-bound Sar1 then recruits the inner COPII coat subcomplex, the Sec23/24 heterodimer. Subsequently, together with cargo proteins recruited by the Sec24 subunit, Sar1 and Sec23/24 assemble into so-called pre-budding complexes. Finally, outer coat subcomplexes, comprising heterotetrameric Sec13/31 complexes, are recruited onto pre-budding complexes to complete the two-layered COPII coat
- SEC24B (Protein transport protein Sec24B) is a component of [this complex].
  Evidence (PMID 30605680; Homo sapiens, HeLa cell): The Core Components of COPII Vesicles from HeLa Cells Membrane-bound Sar1 then recruits the inner COPII coat subcomplex, the Sec23/24 heterodimer. Subsequently, together with cargo proteins recruited by the Sec24 subunit, Sar1 and Sec23/24 assemble into so-called pre-budding complexes. Finally, outer coat subcomplexes, comprising heterotetrameric Sec13/31 complexes, are recruited onto pre-budding complexes to complete the two-layered COPII coat
- SEC24C (Protein transport protein Sec24C) is a component of [this complex].
  Evidence (PMID 30605680; Homo sapiens, HeLa cell): The Core Components of COPII Vesicles from HeLa Cells Membrane-bound Sar1 then recruits the inner COPII coat subcomplex, the Sec23/24 heterodimer. Subsequently, together with cargo proteins recruited by the Sec24 subunit, Sar1 and Sec23/24 assemble into so-called pre-budding complexes. Finally, outer coat subcomplexes, comprising heterotetrameric Sec13/31 complexes, are recruited onto pre-budding complexes to complete the two-layered COPII coat
- SEC24D (Protein transport protein Sec24D) is a component of [this complex].
  Evidence (PMID 30605680; Homo sapiens, HeLa cell): The Core Components of COPII Vesicles from HeLa Cells Membrane-bound Sar1 then recruits the inner COPII coat subcomplex, the Sec23/24 heterodimer. Subsequently, together with cargo proteins recruited by the Sec24 subunit, Sar1 and Sec23/24 assemble into so-called pre-budding complexes. Finally, outer coat subcomplexes, comprising heterotetrameric Sec13/31 complexes, are recruited onto pre-budding complexes to complete the two-layered COPII coat
- SEC31A (Protein transport protein Sec31A) is a component of [this complex].
  Evidence (PMID 30605680; Homo sapiens, HeLa cell): The Core Components of COPII Vesicles from HeLa Cells Membrane-bound Sar1 then recruits the inner COPII coat subcomplex, the Sec23/24 heterodimer. Subsequently, together with cargo proteins recruited by the Sec24 subunit, Sar1 and Sec23/24 assemble into so-called pre-budding complexes. Finally, outer coat subcomplexes, comprising heterotetrameric Sec13/31 complexes, are recruited onto pre-budding complexes to complete the two-layered COPII coat
- SEC31B (Protein transport protein Sec31B) is a component of [this complex].
  Evidence (PMID 30605680; Homo sapiens, HeLa cell): The Core Components of COPII Vesicles from HeLa Cells Membrane-bound Sar1 then recruits the inner COPII coat subcomplex, the Sec23/24 heterodimer. Subsequently, together with cargo proteins recruited by the Sec24 subunit, Sar1 and Sec23/24 assemble into so-called pre-budding complexes. Finally, outer coat subcomplexes, comprising heterotetrameric Sec13/31 complexes, are recruited onto pre-budding complexes to complete the two-layered COPII coat

Regulated entity: COPII vesicle
Identifier: SIGNOR-C370
Members: SEC16A, SEC24D, SEC31A, SEC24A, SEC24B, SEC24C, SEC13, SEC23A, SEC23B, SEC31B